Text mining of the figure suggests these Homo sapiens genes: CGAS, TBK1, IRF3, STAT1, STAT2, IRF9
Text mining of the figure suggests these Mus musculus genes: Cgas, Tbk1, Irf3, Stat1, Stat2, Irf9, tor

Caption: STING signaling pathway. After binding with the cGAMP (which is produced after the cGAS enzyme senses the double-stranded DNA), STING protein is activated followed by the activation of TBK1, which then phosphorylates transcription factor IRF3, which is then translocated into the nucleus of the cell leading to induction of interferon genes and ultimately anti-viral and anti-cancer immunity.
Paper: Activation of STING Based on Its Structural Features. Behzad Hussain, et al. Front Immunol. 2022;13:808607. PMC9343627, F1
Pathway figure: Activation of STING Based on Its Structural Features
